Adiponectin (Adiponectin)
Organism: Homo sapiens
Source: TCDB, family

Members (3):
ADIPOQ, C1QL2, C1QTNF9